MNXR155741: Pigment de-excitation (xanthophylls)

Reaction: Photon energy loss (heat/fluorescence) + all-trans-zeaxanthin = Zeaxanthin (excited)
Not balanced or not checked.

The same reaction in each source database:
- BiGG DEXZEAX (Pigment de-excitation (xanthophylls)): Zeaxanthin + Photon energy loss (heat/fluorescence) = Zeaxanthin (excited)
